Pathway figure: Divalent cation signaling in immune cells
Paper: Divalent cation signaling in immune cells. Benjamin Chaigne-Delalande, et al. Trends Immunol. ;35(7):332-344. PMC4790094, F2
Automatic matches of the figure's words to Homo sapiens gene names (unchecked): BCR, MAGT1, TRPM7, LCK, STAT3
Automatic matches of the figure's words to Mus musculus gene names (unchecked): Bcr, Magt1, Trpm7, Lck, Stat3, ac

Caption: (a) A broad range of functions can be rapidly deployed through Ca2+ signals. One major Ca2+ function is the regulation of gene expression involved in cell activation, differentiation and cytokine production. Ca2+ controls the activation of NFAT via CaM-CN, CREB and myocyte enhancer factor 2 (MEF2) via CaMK and CaM and NF-κB via PKC and CaMKII. Ca2+ controls exocytosis through Ca2+-sensitive proteins such as synaptotagmins (Syt) and Munc13. S100 proteins are Ca2+-binding proteins involved in the cytoskeleton organization during migration, lysosome-phagosome fusion during phagocytosis. In neutrophils, Ca2+ controls ROS production by NOX2 via PKC and S100 proteins (S100A8/A9). (b) In T and B cells, Mg2+ is regulating Ca2+ mobilization via SOCE, by modulating PLC-γ activation. In T cells, the TCR-induced MAGT1-dependent Mg2+ flux is required to activate PLC-γ1. In B cell, TRPM7 kinase domain participates in PLC-γ2 activation together with Bruton’s tyrosine kinase (BTK) in a Mg2+-dependent manner. (c) Zn2+ is involved in the recruitment of kinases such as PKC or LCK. Zn2+ enhances MAPK activation through inhibition of the MAPKP. Zn2+ controls gene expression through NF-κB and through inhibition of CN (which promotes CREB activation). In innate immune cells, Zn2+ binding-proteins such as MT and S100 proteins (S100A8/A9) are playing anti-microbial roles by chelating Zn2+. Zn2+ inhibits IL-6 signaling by inhibiting the activation of STAT3. Finally, Zn2+ regulates the cAMP pathway through the inhibition of AC or PDE.
